Automatic matches of the figure's words to Homo sapiens gene names (unchecked): ACSM3

Caption: Summary illustration of methionine metabolic pathways. Metabolites of the transmethylation pathway are indicated in red, the transsulfuration pathway is indicated in blue, and the gamma-glutamyl cycle is shown in green. Black arrowhead (▴) indicates changes in metabolite levels in the plasma of sTBI patients. Open arrows (▵) indicate significant changes measured in the mTBI patients as compared to HV. Up arrowheads indicate increased levels, whereas down arrowheads indicate decreased levels.
Paper: Traumatic Brain Injury Alters Methionine Metabolism: Implications for Pathophysiology. Pramod K. Dash, et al. Front Syst Neurosci. 2016;10:36. PMC4850826, F6
Pathway figure: Summary illustration of methionine metabolic pathways
